COIL
Organism: Homo sapiens
Identifier: P38432
Protein name: Coilin

Regulation collected from pathway and interaction resources:
VRK1 (Serine/threonine-protein kinase VRK1) activates COIL [HINT, IntAct, Lit-BM-17, PhosphoSite, REACH, RLIMS-P, SIGNOR, Sparser, dbPTM, iPTMnet; PMID 21920476, 26068304, 32365420]
VRK2 (Serine/threonine-protein kinase VRK2) acts on COIL [PhosphoSite, dbPTM, iPTMnet; PMID 11102515, 21920476, 26068304]
CCNE1 (G1/S-specific cyclin-E1) activates COIL [HPRD, SPIKE, Wang; PMID 10751146, 16713569]
CDK2 (Cyclin-dependent kinase 2) activates COIL [HPRD, HPRD-phos, NetworKIN, PhosphoPoint, PhosphoSite, SIGNOR, iPTMnet, phosphoELM; PMID 11102515, 17570479]
CCNE2+CDK2 complex activates COIL [SIGNOR; PMID 11102515]
KALRN (Kalirin) acts on COIL [HPRD, PhosphoPoint, SPIKE; PMID 16713569]
PPM1G (Protein phosphatase 1G) acts on COIL [DEPOD; PMID 19435804]
SCYL1 (N-terminal kinase-like protein) acts on COIL [HPRD, PhosphoPoint, SPIKE; PMID 16713569]
Signalling regulators without a cited paper, each activates COIL: IFNA1 [Wang]
FOXP3 (Forkhead box protein P3) regulates transcription of COIL [HTRIdb; PMID 20554955]
Small molecules without a cited paper, each acts on COIL: 457193 [CancerDrugsDB]
Phosphorylation at Ser184 by VRK1 [PhosphoSite, REACH, RLIMS-P, SIGNOR, Sparser, dbPTM; PMID 21920476, 26068304, 32365420]; VRK2 [PhosphoSite, REACH, RLIMS-P, SIGNOR, Sparser, dbPTM; PMID 21920476, 26068304, 32365420]; CDK2 [HPRD, KEA, PhosphoSite, SIGNOR, phosphoELM; PMID 11102515, 17570479]; CCNE2 [SIGNOR; PMID 11102515]
Binding partners, no direction known: ACTN1 [HPRD, SPIKE; PMID 16713569]; ACTN2 [HPRD, SPIKE; PMID 16713569]; ACTN4 [HPRD, SPIKE; PMID 16713569]; AK6 [IntAct, Lit-BM-17; PMID 16079131]; ATXN1 [HINT, HPRD, IntAct, Lit-BM-17, SPIKE; PMID 12757932, 18439907, 16713569, 32814053]; BYSL [HPRD, HuRI, InnateDB, IntAct, SPIKE; PMID 16713569, 25416956, 27107012, 32296183]; C1QBP [HPRD, SPIKE; PMID 16713569]; CCDC136 [HPRD, SPIKE; PMID 16713569]; CEP70 [HPRD, SPIKE; PMID 16713569, 17145710]; CEP76 [HPRD, SPIKE; PMID 16713569, 17145710]; COIL [HINT, HPRD, Lit-BM-17; PMID 11102515, 16713569]; CSNK2B [HPRD, SPIKE; PMID 16713569]; CYB5R2 [HPRD, SPIKE; PMID 16713569, 17145710]; DHX16 [HPRD, SPIKE; PMID 16713569]; DNAJA3 [HPRD, SPIKE; PMID 16713569]; ELOA2 [HPRD, SPIKE; PMID 16713569]; FHL5 [HPRD, SPIKE; PMID 16713569]; FXR2 [HPRD, SPIKE; PMID 16713569]; GCC1 [HPRD, SPIKE; PMID 16713569]; KAZN [HPRD, SPIKE; PMID 16713569]; KLC2 [HPRD, SPIKE; PMID 16713569, 17145710]; KLC4 [HPRD, SPIKE; PMID 16713569]; KLHL42 [HPRD, SPIKE; PMID 16713569]; KLHL8 [HPRD, SPIKE; PMID 16713569]; KPNA3 [HPRD, SPIKE; PMID 16713569]; LNX1 [HPRD, Lit-BM-17, SPIKE; PMID 16713569]; MAD1L1 [HPRD, SPIKE; PMID 16713569]; MYO5B [HPRD, SPIKE; PMID 16713569]; NIF3L1 [HPRD, SPIKE; PMID 16713569]; NOLC1 [HPRD, Lit-BM-17, MPPI, SPIKE; PMID 9679133, 16713569, 19381672]
Binding partners, no direction known: NTAQ1 [HPRD, IntAct, Lit-BM-17, SPIKE; PMID 16713569, 27107012]; NUDT18 [HPRD, SPIKE; PMID 16713569, 17145710]; PICK1 [HPRD, SPIKE; PMID 16713569]; PLEKHG4 [HPRD, SPIKE; PMID 16713569]; PREPL [HPRD, SPIKE; PMID 16713569]; PRMT1 [HPRD, SPIKE; PMID 16713569]; PRMT8 [HPRD, SPIKE; PMID 16713569]; PSMA1 [HPRD, SPIKE; PMID 16713569]; PSME3 [HINT, HPRD, HuRI, IntAct, Lit-BM-17, SPIKE; PMID 33961781, 35271311, 16713569, 32296183, 26186194]; SART3 [HINT, HPRD, IntAct, SPIKE; PMID 33961781, 16713569]; SMN1 [BioGRID, HINT, HPRD, IntAct, SPIKE; PMID 12361597, 11641277, 21070772, 21072240, 16713569]; SNRPB [HINT, HPRD, IntAct; PMID 11641277, 21070772, 35271311]; SNRPF [HINT, HuRI, IntAct; PMID 33961781, 25416956, 32296183]; SNX6 [HPRD, SPIKE; PMID 16713569]; TAF9 [HINT, HPRD, Lit-BM-17, SPIKE; PMID 16079131, 16713569]; TFCP2 [HPRD, SPIKE; PMID 16713569]; TGS1 [HPRD, SPIKE; PMID 16713569]; TSPYL2 [HPRD, SPIKE; PMID 16713569]; ZBTB25 [HPRD, SPIKE; PMID 16713569]; ZNF277 [HPRD, SPIKE; PMID 16713569]

Intercellular roles and location: intracellular